pentraxin
Organism: Homo sapiens
Source: OmniPath, functional category of intercellular communication
Parent category: secreted receptor

Members (3):
NPTX2, PTX3, PTX4